# LRIT2
Organism: Homo sapiens
Protein name: Leucine-rich repeat, immunoglobulin-like domain and transmembrane domain-containing protein 2

Ligands in cell-cell communication lists:
- PTPRD (Receptor-type tyrosine-protein phosphatase delta): listed by Cellinker (via LIANA)